Reaction: H+ + NADPH + O2 + Cholest-5-ene-3beta,25-diol <-> H2O + NADP+ + Cholest-5-ene-3beta,7alpha,25-triol (SABIO-RK)